A KEGG ortholog group

The ortholog described above: uncharacterized protein
KEGG ortholog K09743
